Reaction: ADP + Phosphate + L-Glutamate + L-Asparaginyl-tRNA(Asn) <-> ATP + L-Glutamine + L-Aspartyl-tRNA(Asn) (SABIO-RK)